MNXR114400: reaction in the MetaNetX namespace

Reaction: 2-iminopropanoate (MNXM734498) = 2-aminoprop-2-enoate (MNXM734499)
Mass and charge balanced.
EC numbers: 4.1.99.1 (tryptophanase); 4.1.99.2 (tyrosine phenol-lyase); 4.3.1.17 (L-serine ammonia-lyase); 4.3.3.8 (mimosinase)

The same reaction in each source database:
- KEGG R11100: Dehydroalanine <=> 2-Iminopropanoate
- MetaCyc RXN-15124: 2-aminoprop-2-enoate => 2-iminopropanoate
- Rhea 40667: 2-aminoprop-2-enoate = 2-iminopropanoate
- ModelSEED rxn41492: Dehydroalanine = 2-iminopropanoate
